A compound

## Properties
  Formula: C21H26ClN3OS
  Exact mass: 403.1485
  Mol weight: 403.97

Name of this compound: Perphenazine
KEGG compound C07427
Also called: 4-(3-(2-Chlorophenothiazin-10-YL)propyl)-1-piperazineethanol

## Comment
  Same as: D00503

## Cross-references
  CAS: 58-39-9
  PubChem: 9631
  NIKKAJI: J1.387K
